enabled by CPX-1316 Scer, NNS complex
GO-CAM causal activity model. Organism: Saccharomyces cerevisiae S288C.
Gene products: CPX-1316

Activities:
1. activity of CPX-1316 [PMID 41261861]
   part of: regulation of mRNA catabolic process [PMID 41261861]
2. sequence-specific mRNA binding, enabled by CPX-1316 [PMID 41261861]